A drug

## Properties
- Formula: C5H11NO4S
- Exact mass: 181.0409
- Mol weight: 181.21

## Efficacy
- Antialcohol dependence, NMDA receptor antagonist

## Pathways of the targets
- Neuroactive ligand-receptor interaction (hsa04080)
- Glutamatergic synapse (hsa04724)
- Dopaminergic synapse (hsa04728)
- Alcoholism (hsa05034)

## Class
- Neuropsychiatric agent
- DG01498  NMDA receptor antagonist

This drug is Acamprosate (INN).
KEGG drug D07058
Also called: Aotal (TN)

## Classification
- Anatomical Therapeutic Chemical (ATC) classification > N NERVOUS SYSTEM > N07 OTHER NERVOUS SYSTEM DRUGS > N07B DRUGS USED IN ADDICTIVE DISORDERS > N07BB Drugs used in alcohol dependence > N07BB03 Acamprosate
- Drug groups > Neuropsychiatric agent > DG01498  NMDA receptor antagonist > DG00996  Acamprosate
- Target-based classification of drugs > Ion channels > Ligand-gated ion channels > Glutamate (ionotropic), NMDA > GRIN (NMDAR)

## Comment
- Alcohol withdrawal agent
- ATC code: N07BB03
- Chemical structure group: DG00996
- Product (DG00996): D02780<JP/US>

## Cross-references
- CAS: 77337-76-9
- PubChem: 51091400
- LigandBox: D07058
- NIKKAJI: J309.380H
